Pathway figure: DNA damage response (DDR) in eukaryotes
Paper: Advances in DNA Repair—Emerging Players in the Arena of Eukaryotic DNA Repair. Mateusz Kciuk, et al. Int J Mol Sci. 2020 Jun;21(11):3934. PMC7313471, F1
Possible Mus musculus genes, matched automatically to the figure's text: fa, Atm, Atr

Caption: DNA damage response (DDR) in eukaryotes. Eukaryotic DNA response consists of systems of detection, signaling and repair of emerging DNA damage. The main DNA repair systems include direct reversal of damage, base excision repair (BER), nucleotide excision repair (NER), mismatch repair (MMR), Fanconi anemia pathway (FA), trans-lesion synthesis (TLS), single-strand break repair (SSBR) and double-strand break repair (DSBR): non-homologous end joining (NHEJ) and homologous recombination (HR). Double-strand breaks are signaled either by ataxia–telangiectasia and Rad3-related (ATR) or ataxia–telangiectasia mutated protein kinases (ATM) [].
